C1b-C5a:*-O5a:C5a+C8y-C5a+C8y
KEGG reaction class RC01844 (atom-type changes at the reaction centre, the different atoms and the matched atoms)

[Substrate-product pairs]
* Phenylacetyl-CoA / Phenylglyoxylyl-CoA

[Reactions]
* Phenylacetyl-CoA + H2O + 2 Quinone <=> Phenylglyoxylyl-CoA + 2 Hydroquinone (R07222)

[Pathways]
* Phenylalanine metabolism (rn00360)
* Metabolic pathways (rn01100)

[Orthologs]
* phenylacetyl-CoA:acceptor oxidoreductase accessory protein (K18360)
* phenylacetyl-CoA:acceptor oxidoreductase [EC:1.17.5.1 3.1.2.25] (K18361)
* phenylacetyl-CoA:acceptor oxidoreductase 27-kDa subunit (K18362)
* phenylacetyl-CoA:acceptor oxidoreductase 26-kDa subunit (K18363)
